Caption: Schematic of the mechanisms of action of metformin (Adapted from He and Wondisford, 2015). The working mechanisms of metformin have been shown to vary depending on the concentration of the drug. There are currently three different models of metformin actions. Mode 1 (Left): At supratherapeutic concentration, metformin inhibits complex I of the mitochondrial electron transport chain (ETC). Thus, AMP concentration increases and inhibits the cAMP/PKA pathway, supressing gluconeogenesis. The elevated AMP:ATP ratio also leads to activation of the AMPK pathway by allosteric activation of the AMPK protein. Activated AMPK inhibits the actions of mTORC1 complex actions and therefore, downregulates pathways involving protein, synthesis, cell survival, cell growth and, proliferation. Mode 2 (Middle): This is the classical model of metformin's working mechanism. At therapeutic concentration, metformin acts via the cytoplasmic serine-threonine kinase LKB1, which phosphorylates the protein AMPK and directly activates the AMPK pathway. Activation of the AMPK pathway results in upregulation of the autophagy pathways and inhibition of glucose production via phosphorylation of the proteins CBP and CRTC2. Mode 3 (Right): At therapeutic concentration, metformin inhibits the transmembrane protein vATPase on the surface of the lysosome and increases the AMP/ATP ratio, and activates AMPK via allosteric activation as mentioned above. Simultaneously, metformin also promotes formation of the AXIN-LKB1-vATPase on the lysosomal surface and allosterically activates AMPK proteins attached to the lysosome surface. Formation of the vATPase-AXIN complex also leads to inhibition of the mTORC1 complex anchored on the lysosomal surface, which also leads to the decrease of cell survival, cell growth and proliferation.
Paper: Metformin from mother to unborn child – Are there unwarranted effects?. Linh Nguyen, et al. EBioMedicine. 2018 Sep;35:394-404. PMC6156706, F2
Pathway figure: The mechanisms of action of metformin (Adapted from He and Wondisford, 2015)
